# mmu-miR-681

Organism: Mus musculus
Source: miRTarBase
Content: experimentally tested microRNA to target interactions; genes are those of the organism named

Weak evidence from HITS-CLIP, PMID 21258322 (8):
- Cass4 (Cas scaffolding protein family member 4)
- Fsd1l (fibronectin type III and SPRY domain containing 1-like)
- Anapc16 (anaphase promoting complex subunit 16)
- Helq (helicase, POLQ-like)
- Pdk1 (pyruvate dehydrogenase kinase, isoenzyme 1)
- Drgx (dorsal root ganglia homeobox)
- Il17rd (interleukin 17 receptor D)
- Aida (axin interactor, dorsalization associated)

Weak evidence from HITS-CLIP, PMID 23597149 (1):
- Zfand2a (zinc finger, AN1-type domain 2A)

Weak evidence from HITS-CLIP, PMID 25083871 (3):
- Lhx6 (LIM homeobox protein 6)
- Ttc9c (tetratricopeptide repeat domain 9C)
- Psmd9 (proteasome (prosome, macropain) 26S subunit, non-ATPase, 9)
